Reaction: ATP + Leucine <-> Diphosphate + Leucyl-AMP (SABIO-RK)

Bacillus subtilis: enzyme, srfAC (Q08787). Source: Characterization of the surfactin synthetase multi-enzyme complex (PMID 8142480).
  - Leucine + ATP => Leucyl-AMP + Diphosphate; rate law Michaelis-Menten; pH 7.8, 37 °C; concentration(Diphosphate) 0.0005 M, Km(Leucine) 0.00084 M, concentration(ATP) 0.002 M